# ykoK regulon

Organism: Lactobacillus delbrueckii subsp. bulgaricus ATCC BAA-365
Source: RegPrecise 3
Regulator type: RNA regulatory element
Size: 1 genes in 1 operons
Method: comparative genomics reconstruction; positions are relative to the first gene's start codon

Regulated operons:
- mgtB. Element: AAATGAACTGTTAGG... at -252 (score 128.7). Genes: mgtB (LBUL_0296): Mg(2+) transport ATPase, P-type 2.

Biological process: Magnesium homeostasis
Effector: Magnesium ion, (Mg2+)
Regulator family: RF00380
Regulog: ykoK - Lactobacillaceae
